Methoxamine Drug Metabolism (SMP0130840)

Organism: Homo sapiens
Category: Metabolic

Summary:
Methoxamine is a drug that is not metabolized by the human body as determined by current research and biotransformer analysis. Methoxamine passes through the liver and is then excreted from the body mainly through the kidney.

Proteins:
Solute carrier organic anion transporter family member 1B1 (SLCO1B1, Q9Y6L6)

Compounds and other labels in the diagram:
Liver; Methoxamine

References:
PMID 29126136, PMID 10358072, PMID 10601278, PMID 10644574